Reaction: 4-Coumaroyl-CoA + Serotonin <-> Coenzyme A + N-(p-Coumaroyl)serotonin (SABIO-RK)
MetaNetX Reaction: MNXR122439
MetaCyc Reaction: RXN-8711

Oryza sativa: Acyltransferases (EC 2.3.1), TBT1 (Q2R0K3). Source: Evolutionarily Distinct BAHD N-Acyltransferases Are Responsible for Natural Variation of Aromatic Amine Conjugates in Rice (PMID 27354554).
  - Serotonin + 4-Coumaroyl-CoA => N-(p-Coumaroyl)serotonin + Coenzyme A; tissue seed; rate law Michaelis-Menten; recombinant; pH 7.4, 37 °C; concentration(4-Coumaroyl-CoA) 0.0005 M, concentration(Serotonin) 0 to 0.0008 M, kcat/Km(Serotonin) 1.27e+05 M^-1 s^-1, Km(Serotonin) 1.96e-05 ± 6.6e-06 M, kcat 2.5 ± 0.18 s^-1
  - Serotonin + 4-Coumaroyl-CoA => Coenzyme A + N-(p-Coumaroyl)serotonin; tissue seed
Oryza sativa: Acyltransferases (EC 2.3.1), THT1 (Q338X7). Source: Evolutionarily Distinct BAHD N-Acyltransferases Are Responsible for Natural Variation of Aromatic Amine Conjugates in Rice (PMID 27354554).
  - Serotonin + 4-Coumaroyl-CoA => N-(p-Coumaroyl)serotonin + Coenzyme A; tissue seed; rate law Michaelis-Menten; recombinant; pH 7.4, 37 °C; concentration(Serotonin) 0 to 0.0008 M, kcat 6.81 ± 0.18 s^-1, kcat/Km(Serotonin) 6e+04 M^-1 s^-1, concentration(4-Coumaroyl-CoA) 0.0005 M, Km(Serotonin) 0.0001129 ± 9.1e-06 M
  - 4-Coumaroyl-CoA + Serotonin => N-(p-Coumaroyl)serotonin + Coenzyme A; tissue seed
Oryza sativa: Acyltransferases (EC 2.3.1), THT2 (Q8LMI4). Source: Evolutionarily Distinct BAHD N-Acyltransferases Are Responsible for Natural Variation of Aromatic Amine Conjugates in Rice (PMID 27354554).
  - Serotonin + 4-Coumaroyl-CoA => N-(p-Coumaroyl)serotonin + Coenzyme A; tissue seed; rate law Michaelis-Menten; recombinant; pH 7.4, 37 °C; concentration(4-Coumaroyl-CoA) 0.0005 M, Km(Serotonin) 0.0001307 ± 1.7e-06 M, kcat 0.93 ± 0.03 s^-1, kcat/Km(Serotonin) 7000 M^-1 s^-1, concentration(Serotonin) 0 to 0.0008 M